Organism: Homo sapiens

Regulation collected from pathway and interaction resources:
AR (Androgen receptor) regulates transcription of [this gene product] [HTRIdb; PMID 20610535]

Target: ANKRD60
Identifier: Q9BZ19
Protein name: Ankyrin repeat domain-containing protein 60